2,4,6-tribromoanisole
Homo sapiens, Comparative Toxicogenomics Database, MeSH C484217

2,4,6-tribromoanisole binds to protein:
- AHR (PMID 15657799)

Interactions in context:
- 2,4,6-tribromoanisole inhibits the reaction [Tetrachlorodibenzodioxin binds to AHR protein] (PMID 15657799)
